Hunger and satiety
Homo sapiens pathway, WikiPathways WP5445
Classified as: enterocyte; fat cell; ghrelin system pathway; stomach neuroendocrine cell; type L enteroendocrine cell; neuron; signaling pathway; melanocortin system pathway; ghrelin secreting cell

Effect of gut hormones on brain signaling that controls food intake.  Based on Figure 1 in https://www.ncbi.nlm.nih.gov/pmc/articles/PMC9959457/.

Steps of the pathway:
- PYY inhibits (NPY, AGRP)
- PYY stimulates POMC
- (NPY, AGRP) inhibits MC4R
- (NPY, AGRP) inhibits POMC
- MC4R leads to Homeostatic regulation of feeding
- POMC stimulates MC4R
- LEP inhibits (NPY, AGRP)
- LEP stimulates POMC
- LEP -> Leptin (transcription/translation)
- Leptin inhibits (NPY, AGRP)
- Leptin stimulates POMC
- GCG inhibits (NPY, AGRP)
- GCG stimulates POMC
- GCG -> GLP-1 (transcription/translation)
- GLP-1 inhibits (NPY, AGRP)
- GLP-1 stimulates POMC
- GHRL stimulates (NPY, AGRP)
- GHRL -> Ghrelin (transcription/translation)
- Ghrelin stimulates (NPY, AGRP)

Also drawn, without a connecting line: Q444192; Q164386; Satiety; Hunger; Q253246; Stomach; Adipose; Intestine

Gene products (9): LEP, MC4R, POMC, NPY, AGRP, GHRL, GCG, PYY, Ghrelin

Linked pathways: GLP-1 secretion
Diagram labels: Hypothalamus; Paraventricular nucleus (PVN); Arcuate nucleus (ARC)
Notes on components:
- Q164386: Arcuate nucleus (ARC)
- Q444192: Arcuate nucleus (ARC)
- Q253246: Arcuate nucleus (ARC)
References:
- Roh, Eon et al. (2023) Hormonal Gut-Brain Signaling for the Treatment of Obesity International Journal of Molecular Sciences. PMID 36834794